# References for The Putative ABC4 (ABC4) Family (TC 9.B.325)

Rafii, F. and M. Park. (2008). Detection and characterization of an ABC transporter in Clostridium hathewayi. Arch. Microbiol. 190: 417-426.